Compound: Methylene blue
KEGG compound C00220
Also called: Methylthioninium chloride

## Properties
- Formula: C16H18N3S. Cl
- Exact mass: 319.0910
- Mol weight: 319.85

## Classification
- Anatomical Therapeutic Chemical (ATC) classification > V VARIOUS > V03 ALL OTHER THERAPEUTIC PRODUCTS > V03A ALL OTHER THERAPEUTIC PRODUCTS > V03AB Antidotes > V03AB17 Methylthioninium chloride
- Anatomical Therapeutic Chemical (ATC) classification > V VARIOUS > V04 DIAGNOSTIC AGENTS > V04C OTHER DIAGNOSTIC AGENTS > V04CG Tests for gastric secretion > V04CG05 Methylthioninium chloride
- Drug groups > Metabolizing enzyme inhibitor > DG01634  CYP1A2 inhibitor > DG01156  Methylthioninium chloride
- Drug groups > Metabolizing enzyme inhibitor > DG02892  CYP2B6 inhibitor > DG01156  Methylthioninium chloride
- Drug groups > Metabolizing enzyme inhibitor > DG01643  CYP2C9 inhibitor > DG01156  Methylthioninium chloride
- Drug groups > Metabolizing enzyme inhibitor > DG01933  CYP2C19 inhibitor > DG01156  Methylthioninium chloride

## Comment
- ATC code: V03AB17 V04CG05
- Drug group: DG01156

## Cross-references
- CAS: 61-73-4
- PubChem: 3520
- NIKKAJI: J237.220G
